Relations of Homo sapiens GAB1 in Comparative Toxicogenomics Database, through Pathway Commons
Gene-to-gene relations here were derived automatically, often by joining two papers through a shared chemical. They need not mean that one gene acts on the other.

GAB1 has its expression controlled by NOG [PMID 27188386].
GAB1 has its state changed by HGF [PMID 1374684, 1381348, 2466336, 2833705, 7543144, 7624799 and 116 more].
GAB1 is affected by (-)-epigallocatechin 3-gallate [PMID 22079256]; 2,2',4,4',5,5'-hexachlorobiphenyl [PMID 20638727]; 2,3,7,8-tetrachlorodibenzodioxine [PMID 19770486, 19933214, 23152189]; CGP 52608 [PMID 28238834]; FR900359 [PMID 37730182]; Lactic Acid [PMID 30851411]; N(alpha)-methyl-L-tryptophan [PMID 31054353]; PhIP [PMID 20816883]; aristolochic acid A [PMID 33212167]; benzo[a]pyrene [PMID 27901495]; bisphenol A [PMID 25181051, 29275510]; cadmium atom [PMID 35301059]; caffeine [PMID 35688186]; calcitriol [PMID 16002434]; carbamazepine [PMID 24752500]; chromium(6+) [PMID 30690063]; copper(II) sulfate [PMID 19549813]; coumarin [PMID 35688186]; cyclosporin A [PMID 25562108]; cylindrospermopsin [PMID 23726867]; diclofenac [PMID 24752500]; dorsomorphin [PMID 27188386]; doxorubicin [PMID 29803840]; entinostat [PMID 26272509, 27188386]; ethyl methanesulfonate [PMID 23649840].
GAB1 is affected by folic acid [PMID 21867686]; formaldehyde [PMID 23649840]; hyaluronic acid [PMID 16864594]; melphalan [PMID 22363485]; methotrexate [PMID 24449571]; methyl methanesulfonate [PMID 23649840]; methylmercury chloride [PMID 28001369]; ozone [PMID 35430440]; paracetamol [PMID 22230336, 26690555]; permethrin [PMID 37047231]; potassium chromate [PMID 22079256, 22714537]; quercetin [PMID 25971889]; silicon dioxide [PMID 25351596]; valproic acid [PMID 23179753, 25979313, 28001369].
GAB1 is in a complex with RORA.